MNXR188386: melibiose transport in via antiport (periplasm)

Reaction: PMF (MNXM01) [side 1] + melibiose (MNXM1103965) [side 2] = PMF (MNXM01) [side 2] + melibiose (MNXM1103965) [side 1]
Mass and charge balanced. Transport between compartments.

The same reaction in each source database:
- ModelSEED rxn08907 (melibiose transport in via antiport (periplasm); MELIBt3ipp; melibiose transport in via antiport): H+ [outside] + Melibiose [inside] = H+ [inside] + Melibiose [outside]
